# Tnk2 (tyrosine kinase, non-receptor, 2)

Organism: Rattus norvegicus
Source: PhosphoSitePlus kinase-substrate dataset
Notation: residue and position, then seven residues on each side, with modifiable residues in lower case

Substrates (1):
- Wasl (WASP like actin nucleation promoting factor): S239 LFDMCGIsEAQLKDR in PBD (in vivo and in vitro, human kinase); Y253 REtsKVIyDFIEKtG in PBD (in vitro, human kinase)
